Breast cancer pathway
Efficient prediction of human protein-protein interactions at a global scale. Andrew Schoenrock, et al. BMC Bioinformatics. 2014;15(1):383. PMC4272565, Figure 6

Schematic diagram of breast cancer pathway. BRCA1 plays a central role in breast cancer by connecting DNA damage and chromatin remodeling to downstream processes such as cell cycle progression and DNA repair. Black lines (edges) represent biochemical pathways, red and green edges are novel and known PPIs, respectively. Ovals and clouds represent proteins and protein complexes, respectively. Red ovals represent novel proteins that are associated with breast cancer pathway on the basis of the predicted interactions they form.

Automatic matches of the figure's words to Homo sapiens gene names (unchecked): ATM, ATR, H2AX, AURKB, CDK3, SMC1B, BRCA1, BLM
